Organism: Homo sapiens

Ligands in cell-cell communication lists:
1. RARRES2 (Retinoic acid receptor responder protein 2): listed by Baccin 2019 (via LIANA), CellChatDB (via LIANA), CellPhoneDB (via LIANA), Cellinker (via LIANA), ConnectomeDB2025, EMBRACE (via LIANA), Guide to Pharmacology (via LIANA), LIANA consensus, NicheNet v2, OmniPath ligrecextra; stimulation; PMID 18165312, 27716822, 34241650, 23396314, 24671882
2. TAFA1 (Chemokine-like protein TAFA-1): listed by ConnectomeDB2025, OmniPath ligrecextra; inferred from the human pair; PMID 29799787

Receptor: CMKLR2
Protein name: Chemerin-like receptor 2